Organism: Pseudomonas aeruginosa PAO1
Location: Cytoplasm
General function: Involved in protein-L-isoaspartate (D-aspartate) O-methyltransferase activity
Specific function: Catalyzes the methyl esterification of L-isoaspartyl residues in peptides and proteins that result from spontaneous decomposition of normal L-aspartyl and L-asparaginyl residues. It plays a role in the repair and/or degradation of damaged proteins. This enzyme does not act on D-aspartyl residues

## Reactions
S-Adenosylmethionine + Protein L-isoaspartate <=> S-Adenosylhomocysteine + Protein L-isoaspartate methyl ester
S-Adenosylmethionine + a [protein]-L-β-isoaspartate => S-Adenosylhomocysteine + a protein L-β-isoaspartate α-methyl ester + Hydrogen ion

## Metabolites
Hydrogen ion; S-Adenosylhomocysteine; S-Adenosylmethionine

## Gene Ontology
Function: catalytic activity; methyltransferase activity; protein-L-isoaspartate (D-aspartate) O-methyltransferase activity; S-adenosylmethionine-dependent methyltransferase activity; transferase activity; transferase activity, transferring one-carbon groups
Process: macromolecule metabolic process; macromolecule modification; metabolic process; protein modification process

Protein: Protein-L-isoaspartate O-methyltransferase (pcm, PA3624); also called L-isoaspartyl protein carboxyl methyltransferase, Protein L-isoaspartyl methyltransferase, Protein-beta-aspartate methyltransferase, PIMT